Selenocysteinyl-tRNA(Sec) biosynthesis in Mycobacterium bovis (strain ATCC BAA-935 / AF2122/97)

Class: Aminoacyl-tRNA biosynthesis

Sub-pathway: L-seryl-tRNA(Sec) from L-serine and tRNA(Sec)
Step 1 of 1: Serine--tRNA ligase, gene serS (BQ2027_MB3864C), UniProt P67562, EC 6.1.1.11
  tRNA(Ser) + L-serine + ATP = L-seryl-tRNA(Ser) + AMP + diphosphate + H(+) [RHEA:12292]
  tRNA(Sec) + L-serine + ATP = L-seryl-tRNA(Sec) + AMP + diphosphate + H(+) [RHEA:42580]
  Location: Cytoplasm
  Function: Catalyzes the attachment of serine to tRNA(Ser). Is also able to aminoacylate tRNA(Sec) with serine, to form the misacylated tRNA L-seryl-tRNA(Sec), which will be further converted into selenocysteinyl-tRNA(Sec).
  Evidence for the pathway: by sequence model
